MNXR131479: alcohol dehydrogenase [NAD(P)+]

Reaction: NADH (MNXM10) + tetradecanal (MNXM13002) + H(+) (MNXM1) = tetradecan-1-ol (MNXM33011) + NAD(+) (MNXM8)
Mass and charge balanced.
Compounds:
- NADH (MNXM10; chebi:57945), C21H27N7O14P2, charge -2, SMILES NC(=O)C1=CN([C@@H]2O[C@H](COP(=O)([O-])OP(=O)([O-])OC[C@H]3O[C@@H](N4C=NC5=C4N=CN=C5N)[C@H](O)[C@@H]3O)[C@@H](O)[C@H]2O)C=CC1
- tetradecanal (MNXM13002; chebi:84067), C14H28O, charge 0, SMILES CCCCCCCCCCCCCC=O
- H(+) (MNXM1; mnx:PROTON), H, charge 1, SMILES [H+]
- tetradecan-1-ol (MNXM33011; chebi:77417), C14H30O, charge 0, SMILES CCCCCCCCCCCCCCO
- NAD(+) (MNXM8; chebi:57540), C21H26N7O14P2, charge -1, SMILES NC(=O)C1=CC=C[N+]([C@@H]2O[C@H](COP(=O)([O-])OP(=O)([O-])OC[C@H]3O[C@@H](N4C=NC5=C4N=CN=C5N)[C@H](O)[C@@H]3O)[C@@H](O)[C@H]2O)=C1
EC numbers: 1.1.1.1 (alcohol dehydrogenase); 1.1.1.71 (alcohol dehydrogenase [NAD(P)(+)])

The same reaction in each source database:
- SABIO-RK 12744: NAD+ + 1-Tetradecanol = NADH + H+ + Tetradecanal
- ModelSEED rxn36138 (alcohol dehydrogenase [NAD(P)+]; ALCOHOL-DEHYDROGENASE-NADP+-RXN.c.metaexp.CPD-7875_CPD-7886_NAD_NADH; alcohol dehydrogenase [NAD(P)]; alcohol:NAD(P)+ oxidoreductase; aldehyde reductase (NADPH/NADH); retinal reductase): NAD + 1-tetradecanol = NADH + H+ + tetradecanal
